# YWHAE (tyrosine 3-monooxygenase/tryptophan 5-monooxygenase activation protein epsilon)

Organism: Homo sapiens
Source: PhosphoSitePlus regulatory sites

Modified sites with a known effect (3):
- K50 acetylation: NLLSVAYkNVIGARR | domain 14-3-3 | function: molecular association, regulation; intracellular localization | protein binding: SFRS6 (disrupted); PLEKHQ1 (disrupted); SFRS4 (disrupted); DOK3 (disrupted); TSC2 (disrupted); ARAF (disrupted); LARP (disrupted); SRm300 (disrupted); SF2 (disrupted); TSC22D1 (disrupted); YAP1 (disrupted); GAB2 (disrupted); RAF1 (disrupted); VASP (disrupted); HDAC4 (disrupted); TRA2B (disrupted); GBF1 (disrupted) | PMID 19608861; 36341908
- K118 acetylation: AANTGESkVFYYKMK | domain 14-3-3 | function: molecular association, regulation | protein binding: SFRS6 (disrupted); PLEKHQ1 (disrupted); SFRS4 (disrupted); DOK3 (disrupted); TSC2 (disrupted); ARAF (disrupted); LARP (disrupted); SRm300 (disrupted); SF2 (disrupted); TSC22D1 (disrupted); GAB2 (disrupted); RAF1 (disrupted); VASP (disrupted); HDAC4 (disrupted); TRA2B (disrupted); GBF1 (disrupted) | PMID 19608861
- K123 acetylation: ESKVFYYkMKGDYHR | domain 14-3-3 | function: molecular association, regulation | protein binding: SFRS6 (disrupted); PLEKHQ1 (disrupted); SFRS4 (disrupted); DOK3 (disrupted); TSC2 (disrupted); ARAF (disrupted); LARP (disrupted); SRm300 (disrupted); SF2 (disrupted); TSC22D1 (disrupted); GAB2 (disrupted); RAF1 (disrupted); VASP (disrupted); HDAC4 (disrupted); TRA2B (disrupted); GBF1 (disrupted) | PMID 19608861

Protein type: Adaptor/scaffold
UniProt: P62258
